Nes (MGI:MGI:101784)
Organism: Mus musculus
Type: Gene Ontology causal activity model

Annotated activities:
- Nes acts causally upstream of or within negative regulation of neuron apoptotic process [mutant phenotype: PMID 20963821]
- Nes acts causally upstream of or within nervous system development [direct assay: PMID 12687705]
- Nes acts causally upstream of or within cell projection morphogenesis (occurs in podocyte; occurs in metanephros) [mutant phenotype: PMID 16571784]
- Nes has protein binding; input Sox2 [physical interaction: PMID 23447615]
Other statements:
- Nes (located in cytoplasm (part of brain; part of neuron)) [direct assay: PMID 18614158]
- Nes (located in cytoplasm (part of neuron)) [direct assay: PMID 19036983]
- Nes (located in cytoplasm (part of pancreas primordium dorsal bud; part of epithelial cell)) [direct assay: PMID 14706696]
- Nes (located in cytoplasm (part of telencephalon ventricular layer; part of neural stem cell)) [direct assay: PMID 17901127]
- Nes (located in cytoplasm) [direct assay: PMID 23447615]
- Nes (located in intermediate filament (part of neurecto-epithelial cell; part of spinal cord)) [direct assay: PMID 9364068]